Pathway figure: The KEGG pathway of glycolysis with human testis genes highlighted
Paper: Bioinformatics for spermatogenesis: annotation of male reproduction based on proteomics. Tao Zhou, et al. Asian J Androl. 2013 Sep;15(5):594-602. PMC3881641, F2

Caption: The KEGG pathway of glycolysis with human testis genes highlighted. Generated by the KEGG online, this graph shows the genes and their role in glycolysis. The human testis genes are highlighted in red. The genes with purple or green background represent disease genes and drug targets, respectively.
